Cell type: Tracheary element, shoot apex
Species: Arabidopsis thaliana
Database: GreenCells
Tissue: shoot apex

Published markers (1):
- XCP2 (xylem cysteine peptidase 2): XCP2; https://doi.org/10.1016/j.devcel.2021.02.021
